Pathway figure: Two-step model of type 1/type 2 effector T-cell differentiation
Paper: Molecular signals and genetic reprogramming in peripheral T-cell differentiation. A Noble. Immunology. 2000 Nov;101(3):289-299. PMC2327098, F1
Text mining of the figure suggests these Homo sapiens genes: IL6, PRKCH, MAP2K1, IL5, PRKCB, IL9, IL4, PRKCI, IL12B, IFNA1, MAP2K2, IL12A, PRKCA, PRKCG, PTPN5, PRKD3, IL10, PRKCE, TNF, PRKCZ, PRKCD, PRKCQ

Caption: A two-step model of type 1/type 2 effector T-cell differentiation. Naive T cells are stimulated through immune synapses capable of transducing differential signalling patterns. The balance of T-cell receptor (TCR)-induced and costimulatory signals received activates cells into an intermediate stage in the type 1 or type 2 pathway. Sensitivity to critical cytokines interleukin (IL)-4 and IL-12 is modulated via changes in receptor expression or signals downstream of the receptors. Differentiation to mature type 1 and type 2 effectors then proceeds in response to cytokines. Note that CD8 T cells do not require IL-12 for type 1 development. CTLA-4, cytotoxic T-lymphocyte antigen-4; IFN-γ, interferon-γ; LFA-1, lymphocyte function-associated antigen-1; MAP kinase kinase (MEK); PKC, protein kinase C; TNF, tumour necrosis factor.
